Ferroptosis
Rostock disease maps (immune cells, liver, lysosome). Organism: Homo sapiens.

Interactions:
1. TF + Fe3+ => Transferrin_loaded (TF:Fe3+) (association; PMID 35834990)
2. Transferrin_loaded (TF:Fe3+) => TFRC [hepatocyte] (transport; PMID 35834990)
3. TFRC [hepatocyte] => iron-Transferrin-TfR-complex (TFRC:TF:Fe3+) [hepatocyte lysosome] (transport; PMID 35834990)
4. iron-Transferrin-TfR-complex (TFRC:TF:Fe3+) [hepatocyte lysosome] => Fe3+ [hepatocyte lysosome] (PMID 35834990)
5. Fe3+ [hepatocyte lysosome] => Fe2+ [hepatocyte lysosome] (catalysed by STEAP3 [hepatocyte lysosome]; PMID 35834990)
6. Fe2+ [hepatocyte lysosome] => labile iron pool [hepatocyte] (transport; catalysed by transport channels (TRPML1:TRPML2) {family} [hepatocyte lysosome], DMT1 [hepatocyte lysosome]; PMID 35834990)
7. labile iron pool [hepatocyte] => Ferritin (FTL:FTH1:Fe3+) [hepatocyte] (transport; catalysed by PCBP1 [hepatocyte]; transportation of iron to ferritin; PMID 35834990)
8. labile iron pool [hepatocyte] => Fe/S clusters [Hepatocyte Mitochondrium] (transport; PMID 35834990)
9. labile iron pool [hepatocyte] => Fe2+ [hepatocyte] (transport)
10. labile iron pool [hepatocyte] activates Fenton reaction [hepatocyte] (tags:probabilistic)
11. Ferritin (FTL:FTH1:Fe3+) [hepatocyte] => labile iron pool [hepatocyte] (transport; PMID 35834990)
12. Ferritin (FTL:FTH1:Fe3+) [hepatocyte] inhibits cellular susceptibility to ferroptosis [hepatocyte] (PMID 35834990)
13. Ferritin (FTL:FTH1:Fe3+) [hepatocyte] + NCOA4 [hepatocyte] => NCOA4:Ferritin (FTL:FTH1:Fe3+) [hepatocyte autolysosome] (association; PMID 35834990)
14. cellular susceptibility to ferroptosis [hepatocyte] activates ferroptosis [hepatocyte] (tags:probabilistic; PMID 35834990)
15. ferroptosis [hepatocyte] activates PTGS2 [hepatocyte] (PMID 35834990)
16. NCOA4:Ferritin (FTL:FTH1:Fe3+) [hepatocyte autolysosome] => Fe2+ [hepatocyte autolysosome] (catalysed by ferritinophagy [hepatocyte autolysosome]; PMID 35834990)
17. Fe2+ [hepatocyte autolysosome] => labile iron pool [hepatocyte] (transport; catalysed by transport channels (TRPML1:TRPML2) {family} [hepatocyte autolysosome]; PMID 35834990)
18. Fe/S clusters [Hepatocyte Mitochondrium] activates TCA cycle [Hepatocyte Mitochondrium] (PMID 35834990)
19. Fe/S clusters [Hepatocyte Mitochondrium] activates electron transport chain [Hepatocyte Mitochondrium] (PMID 35834990)
20. Fe/S clusters [Hepatocyte Mitochondrium] activates mitochondria as an intracellular iron store [Hepatocyte Mitochondrium] (PMID 35834990)
21. electron transport chain [Hepatocyte Mitochondrium] => ROS [hepatocyte] (transport; PMID 35834990)
22. electron transport chain [Hepatocyte Mitochondrium] inhibits autophagy of mitochondria [Hepatocyte Mitochondrium]
23. ROS [hepatocyte] activates lipid peroxidation [hepatocyte]
24. PUFA-PL [hepatocyte] => PUFA-PLOOH (catalysed by ALOX5, lipid peroxidation [hepatocyte]; PMID 36335094, 35390277)
25. PUFA-PLOOH + glutathione [hepatocyte] => PLOH [hepatocyte] + GSSG [hepatocyte] (catalysed by GPX4 [hepatocyte] and Se2+ [hepatocyte])
26. GSSG [hepatocyte] + NADPH [hepatocyte] => glutathione [hepatocyte] + NADP+ [hepatocyte] (catalysed by GSR [hepatocyte]; PMID 35834990)
27. glutathione [hepatocyte] => GSSG [hepatocyte] (catalysed by GPX4 [hepatocyte] and Se2+ [hepatocyte]; PMID 35834990)
28. mitochondria as an intracellular iron store [Hepatocyte Mitochondrium] => Fe2+ [hepatocyte] (transport; catalysed by autophagy of mitochondria [Hepatocyte Mitochondrium])
29. Fe2+ [hepatocyte] => labile iron pool [hepatocyte] (transport; PMID 35834990)
30. Fe2+ [hepatocyte] => Fe2+ + export of iron (transport; catalysed by SLC40A1 [hepatocyte], CP [hepatocyte]; PMID 35834990)
31. export of iron inhibits cellular susceptibility to ferroptosis [hepatocyte] (PMID 35834990)
32. Fe2+ => Fe2+ [hepatocyte] (transport; catalysed by SLC39A14 [hepatocyte]; PMID 35834990)
33. Fenton reaction [hepatocyte] activates ROS [hepatocyte]
34. cystine => cystine [hepatocyte] (transport; catalysed by SLC7A11 [hepatocyte]; PMID 35834990)
35. cystine [hepatocyte] => Cysteine [hepatocyte] (catalysed by TXNRD1 [hepatocyte]; PMID 35834990)
36. Cysteine [hepatocyte] => glutathione [hepatocyte] (catalysed by GCL [hepatocyte]; PMID 35834990)
37. glutamate [hepatocyte] => glutamate (transport; catalysed by SLC7A11 [hepatocyte]; PMID 35834990)
38. COPZ1 [hepatocyte] inhibits NCOA4 [hepatocyte] (PMID 33420375)
39. HMG-CoA [hepatocyte] => IPP [hepatocyte] (PMID 35834990)
40. IPP [hepatocyte] => CoQ10 [hepatocyte] (PMID 35834990)
41. CoQ10 [hepatocyte] + NADH [hepatocyte] => CoQ10H2 [hepatocyte] + NAD+ [hepatocyte] (catalysed by FSP1 [hepatocyte], DHODH [hepatocyte]; PMID 35459868)
42. GTP [hepatocyte] => tetrahydrobiopterin [hepatocyte] (catalysed by GCH1 [hepatocyte]; PMID 35834990)
43. tetrahydrobiopterin [hepatocyte] activates CoQ10 [hepatocyte] (PMID 35834990)
44. SLC7A11 gene [Hepatocyte nucleus] => SLC7A11 mRNA [Hepatocyte nucleus] (transcription; catalysed by NFE2 [hepatocyte]; PMID 35459868)
45. FSP1 gene [Hepatocyte nucleus] => FSP1 mRNA [Hepatocyte nucleus] (transcription; catalysed by NFE2 [hepatocyte]; PMID 35459868)
46. DHODH gene [Hepatocyte nucleus] => DHODH mRNA [Hepatocyte nucleus] (transcription; catalysed by NFE2 [hepatocyte]; PMID 35459868)
47. FTH1 gene [Hepatocyte nucleus] => FTH1 mRNA [Hepatocyte nucleus] (transcription; catalysed by NFE2 [hepatocyte]; PMID 35459868)
48. HMOX1 gene [Hepatocyte nucleus] => HMOX1 mRNA [Hepatocyte nucleus] (transcription; catalysed by NFE2 [hepatocyte]; PMID 35459868)
49. AKR1C1 gene [Hepatocyte nucleus] => AKR1C1 mRNA [Hepatocyte nucleus] (transcription; catalysed by NFE2 [hepatocyte])
50. AKR1C2 gene [Hepatocyte nucleus] => AKR1C2 mRNA [Hepatocyte nucleus] (transcription; catalysed by NFE2 [hepatocyte])
51. GPX4 gene [Hepatocyte nucleus] => GPX4 mRNA [Hepatocyte nucleus] (transcription; catalysed by NFE2 [hepatocyte])
52. SLC7A11 mRNA [Hepatocyte nucleus] => SLC7A11 [hepatocyte] (translation)
53. FSP1 mRNA [Hepatocyte nucleus] => FSP1 [hepatocyte] (translation)
54. DHODH mRNA [Hepatocyte nucleus] => DHODH [hepatocyte] (translation)
55. FTH1 mRNA [Hepatocyte nucleus] => FTH1 [hepatocyte] (translation)
56. HMOX1 mRNA [Hepatocyte nucleus] => HMOX1 [hepatocyte] (translation)
57. Heme [hepatocyte] => labile iron pool [hepatocyte] (catalysed by HMOX1 [hepatocyte]; PMID 35834990)
58. AKR1C1 mRNA [Hepatocyte nucleus] => AKR1C1 [hepatocyte] (translation)
59. AKR1C2 mRNA [Hepatocyte nucleus] => AKR1C2 [hepatocyte] (translation)
60. GPX4 mRNA [Hepatocyte nucleus] => GPX4 [hepatocyte] (translation)
61. dihydrobiopterin [hepatocyte] + NADPH [hepatocyte] => tetrahydrobiopterin [hepatocyte] + NADP+ [hepatocyte] (catalysed by DHFR [hepatocyte]; PMID 35834990)
62. PCBP1 [hepatocyte] inhibits labile iron pool [hepatocyte] (loss of PCBP1 increases labile iron pool in mice; PMID 35834990)
63. ferritinophagy [hepatocyte autolysosome] activates cellular susceptibility to ferroptosis [hepatocyte] ("Autophagy promotes ferroptosis by degrading ferritin."; PMID 35834990)
64. TF gene [Hepatocyte nucleus] => TF mRNA [Hepatocyte nucleus] (transcription; catalysed by SREBF2 [hepatocyte]; PMID 35834990)
65. TF mRNA [Hepatocyte nucleus] => TF [hepatocyte] (translation; PMID 35834990)
66. TF [hepatocyte] => TF (transport; PMID 35834990)
67. PUFA-CoA [hepatocyte] => PUFA-PL [hepatocyte] (catalysed by LPCAT3 [hepatocyte]; PMID 35834990)
68. IFNG [hepatocyte] activates ACSL4 [hepatocyte] (PMID 35674490)
69. PUFAs (arachidonic acid:EPA:DHA) {family} [hepatocyte] + CoA [hepatocyte] => PUFA-CoA [hepatocyte] (catalysed by ACSL4 [hepatocyte]; PMID 35834990)
70. glutamate [Hepatocyte Mitochondrium] => Aspartat [hepatocyte] + alpha-Ketoglutarate [Hepatocyte Mitochondrium] (catalysed by GOT2 [Hepatocyte Mitochondrium])
71. alpha-Ketoglutarate [Hepatocyte Mitochondrium] activates TCA cycle [Hepatocyte Mitochondrium]
72. Aspartat [hepatocyte] => oxaloacetate [hepatocyte] (catalysed by GOT1 [hepatocyte]; PMID 26232224)
73. oxaloacetate [hepatocyte] => malate [hepatocyte] (catalysed by MDH1 [hepatocyte]; PMID 26232224)
74. malate [hepatocyte] => oxaloacetate [Hepatocyte Mitochondrium] + NADPH [Hepatocyte Mitochondrium] (catalysed by MDH2 [Hepatocyte Mitochondrium]; PMID 26232224)
75. NADPH [Hepatocyte Mitochondrium] activates electron transport chain [Hepatocyte Mitochondrium] (PMID 26232224)
76. lipid peroxides (PUFA-PLOOH) {family} [hepatocyte] activates cellular susceptibility to ferroptosis [hepatocyte] (PMID 35834990)
77. lipid peroxides (PUFA-PLOOH) {family} [hepatocyte] activates PRKCB [hepatocyte]
78. PRKCB [hepatocyte] activates ACSL4 [hepatocyte]
79. GPX4 [Hepatocyte Mitochondrium] and Se2+ [hepatocyte] inhibits ROS [hepatocyte]
80. DHODH [Hepatocyte Mitochondrium] inhibits ROS [hepatocyte]
81. Vitamin E [hepatocyte] inhibits ALOX15
82. SREBF2 [hepatocyte] activates improved resistance to ferroptosis [hepatocyte] (PMID 35834990)
83. improved resistance to ferroptosis [hepatocyte] inhibits ferroptosis [hepatocyte] (tags:probabilistic; PMID 35834990)
84. Glutamin => Glutamin [hepatocyte] (transport; PMID 35834990)
85. Glutamin [hepatocyte] => glutamate [Hepatocyte Mitochondrium] (PMID 35834990)

Genes: ALOX5, ALOX12, ALOX15, MCOLN1, MCOLN2, TFRC, TF, NCOA4, FTL, FTH1, SLC7A11, GSR, TXNRD1, DHFR, SLC39A14, CP, SREBF2, HMOX1, SLC40A1, DHODH, STEAP3, GOT1, PCBP1, GPX4, ACSL4, LPCAT3, GCH1, COPZ1, NFE2, IFNG, PRKCB, MDH1, GOT2, MDH2, AKR1C1, AKR1C2, PTGS2

Small molecules and drugs: arachidonic acid, PUFA-PLOOH, Fe3+, EPA, DHA, IPP, HMG-CoA, Cysteine, GTP, GSSG, Fe2+, PUFA-CoA, labile iron pool, Heme, Fe/S clusters, ROS, Glutamin, cystine, glutamate, glutathione, Se2+, PUFA-PL, PLOH, dihydrobiopterin, tetrahydrobiopterin, NADPH, NADP+, NADH, NAD+, CoQ10, CoQ10H2, Vitamin E, CoA, Aspartat, oxaloacetate, malate, alpha-Ketoglutarate

Outcomes and processes: ferroptosis, cellular susceptibility to ferroptosis, improved resistance to ferroptosis, mitochondria as an intracellular iron store, autophagy of mitochondria, export of iron, TCA cycle, electron transport chain, ferritinophagy, Fenton reaction, lipid peroxidation